Reaction: (3R)-3-hydroxy-D-aspartate = glycine + glyoxylate
Mass and charge balanced.
Compounds:
- (3R)-3-hydroxy-D-aspartate (MNXM2574; chebi:60898), C4H6NO5, charge -1, SMILES [NH3+][C@@H](C(=O)[O-])[C@@H](O)C(=O)[O-]
- glycine (MNXM29; chebi:57305), C2H5NO2, charge 0, SMILES [NH3+]CC(=O)[O-]
- glyoxylate (MNXM69; chebi:36655), C2HO3, charge -1, SMILES O=CC(=O)[O-]

The same reaction in each source database:
- KEGG: threo-3-Hydroxy-D-aspartate <=> Glycine + Glyoxylate
- MetaCyc: (3R)-3-hydroxy-D-aspartate = glycine + glyoxylate
- Rhea: (3R)-3-hydroxy-D-aspartate = glyoxylate + glycine
- ModelSEED: threo-3-Hydroxy-D-aspartate = Glycine + Glyoxalate

Names: threo-3-hydroxy-D-aspartate glyoxylate-lyase (glycine-forming); 3-hydroxy-D-aspartate aldolase; 3-hydroxy-D-aspartate glyoxylate-lyase (glycine-forming); D-3-hydroxyaspartate aldolase; R09717
EC numbers: 4.1.3.41 (3-hydroxy-D-aspartate aldolase)
Source identifiers: KEGG R09717, MetaCyc RXN-11768, Rhea 27938, ModelSEED rxn16563
MetaNetX MNXR113129
